ARL6IP4: innate immunity interactions
Curated in InnateDB. Organism: Homo sapiens.

IKBKG interacts with ARL6IP4 (physical association). protein array, PMID 20098747
Phosphorylation of ARL6IP4 by SRPK2 (phosphorylation reaction; SRPK2 as enzyme, ARL6IP4 as enzyme target). protein kinase assay, PMID 23602568
Phosphorylation of ARL6IP4 by SRPK1 (phosphorylation reaction; SRPK1 as enzyme, ARL6IP4 as enzyme target). protein kinase assay, PMID 23602568